Relations of Homo sapiens SPHK2 in HumanCyc, through Pathway Commons
Pathway Commons derived these pairs by rule from the database's reactions. Any PMIDs belong to those reactions, and may not test the pair.

SPHK2 catalyses a step that follows the step catalysed by KDSR [PMID 10751414, 15328338].
SPHK2 catalyses a step that precedes the step catalysed by SGPL1.
SPHK2 controls consumption of sphinganine(1+) [PMID 10751414].
SPHK2 controls production of sphinganine 1-phosphate(1-) [PMID 10751414].